One subsystem of iAF987, a genome-scale metabolic model of Geobacter metallireducens GS-15: 140 reactions and 149 genes.

1. L-alanine dehydrogenase, EC 1.4.1.1
   L-Alanine + H2O + NAD+ → H+ + NADH + Ammonium + Pyruvate  (cytosol)
   Genes: ald

2. 2-aceto-2-hydroxybutanoate synthase, EC 2.2.1.6
   2-Oxobutanoate + H+ + Pyruvate → (S)-2-Aceto-2-hydroxybutanoate + CO2  (cytosol)
   Genes: ilvB and ilvN

3. Ketol-acid reductoisomerase (2-Acetolactate), EC 1.1.1.86
   (S)-2-Aceto-2-hydroxybutanoate + H+ + NADPH ⇌ (R)-2,3-Dihydroxy-3-methylpentanoate + NADP+  (cytosol)
   Genes: ilvC

4. Dihydroxy-acid dehydratase (2,3-dihydroxy-3-methylpentanoate), EC 4.2.1.9
   (R)-2,3-Dihydroxy-3-methylpentanoate → (S)-3-Methyl-2-oxopentanoate + H2O  (cytosol)
   Genes: ilvD

5. Isoleucine transaminase, EC 2.6.1.42
   2-Oxoglutarate + L-Isoleucine ⇌ (S)-3-Methyl-2-oxopentanoate + L-Glutamate  (cytosol)
   Genes: ilvE

6. Acetylornithine transaminase, EC 2.6.1.11
   N2-Acetyl-L-ornithine + 2-Oxoglutarate ⇌ N-Acetyl-L-glutamate 5-semialdehyde + L-Glutamate  (cytosol)
   Genes: argD

7. N-acetyl-g-glutamyl-phosphate reductase, EC 1.2.1.38
   N-Acetyl-L-glutamate 5-semialdehyde + NADP+ + Phosphate ⇌ N-Acetyl-L-glutamyl 5-phosphate + H+ + NADPH  (cytosol)
   Genes: argC

8. N-acetylglutamate synthase, EC 2.3.1.1
   Acetyl-CoA + L-Glutamate → N-Acetyl-L-glutamate + CoA + H+  (cytosol)
   Genes: argA

9. Acetylglutamate kinase, EC 2.7.2.8
   N-Acetyl-L-glutamate + ATP → N-Acetyl-L-glutamyl 5-phosphate + ADP  (cytosol)
   Genes: argB

10. Ornithine transacetylase, EC 2.3.1.35
   N2-Acetyl-L-ornithine + L-Glutamate ⇌ N-Acetyl-L-glutamate + Ornithine  (cytosol)
   Genes: argJ

11. Ornithine carbamoyltransferase, EC 2.1.3.3
   Carbamoyl phosphate + Ornithine ⇌ L-Citrulline + H+ + Phosphate  (cytosol)
   Genes: argF

12. Argininosuccinate synthase, EC 6.3.4.5
   L-Aspartate + ATP + L-Citrulline → AMP + N(omega)-(L-Arginino)succinate + H+ + Diphosphate  (cytosol)
   Genes: argG

13. Argininosuccinate lyase, EC 4.3.2.1
   N(omega)-(L-Arginino)succinate ⇌ L-Arginine + Fumarate  (cytosol)
   Genes: argH

14. Arginine decarboxylase, EC 4.1.1.19
   L-Arginine + H+ → Agmatine + CO2  (cytosol)
   Genes: speA

15. Arginyl-tRNA synthetase, EC 6.1.1.19
   L-Arginine + ATP + TRNA(Arg) → AMP + L-Arginyl-tRNA(Arg) + Diphosphate  (cytosol)
   Genes: argS

16. L-alanine transaminase, EC 2.6.1.2
   2-Oxoglutarate + L-Alanine ⇌ L-Glutamate + Pyruvate  (cytosol)
   Genes: Gmet_3173

17. Aspartate transaminase, EC 2.6.1.1
   2-Oxoglutarate + L-Aspartate ⇌ L-Glutamate + Oxaloacetate  (cytosol)
   Genes: Gmet_3325 or Gmet_0732 or Gmet_3433 or Gmet_3173 or bamJ

18. Glutamine synthetase, EC 6.3.1.2
   ATP + L-Glutamate + Ammonium → ADP + L-Glutamine + H+ + Phosphate  (cytosol)
   Genes: glnA

19. 4-amino-4-deoxychorismate synthase, EC 2.6.1.85
   Chorismate + L-Glutamine → 4-amino-4-deoxychorismate + L-Glutamate  (cytosol)
   Genes: Gmet_3010

20. 4-aminobenzoate synthase, EC 4.1.3.38
   4-amino-4-deoxychorismate → 4-Aminobenzoate + H+ + Pyruvate  (cytosol)
   Genes: Gmet_3010

21. Acetolactate synthase, EC 2.2.1.6
   H+ + 2 Pyruvate → (S)-2-Acetolactate + CO2  (cytosol)
   Genes: ilvB and ilvN

22. Ketol-acid reductoisomerase (2,3-dihydroxy-3-methylbutanoate), EC 1.1.1.86, 1.1.1.383
   (R)-2,3-Dihydroxy-3-methylbutanoate + NADP+ ⇌ (S)-2-Acetolactate + H+ + NADPH  (cytosol)
   Genes: ilvC

23. Citramalate synthase
   Acetyl-CoA + H2O + Pyruvate → Citramalate + CoA + H+  (cytosol)
   Genes: cimA

24. Citramalate dehydratase
   Citramalate ⇌ Citraconate + H2O  (cytosol)
   Genes: leuC and leuD

25. 3-methylmalate hydratase, EC 4.2.1.35
   Citraconate + H2O ⇌ D-erythro-3-Methylmalate  (cytosol)
   Genes: leuC and leuD

26. 3-methylmalate dehydrogenase, EC 1.1.1
   NAD+ + D-erythro-3-Methylmalate → 2-methyl-3-oxosuccinate + H+ + NADH  (cytosol)
   Genes: leuB

27. 2-methyl-3-oxosuccinate decarboxylation, EC 4.1.1.3
   2-methyl-3-oxosuccinate + H+ → 2-Oxobutanoate + CO2  (cytosol)
   Genes: none (spontaneous)

28. Dihydrodipicolinate synthase
   L-Aspartate 4-semialdehyde + Pyruvate → 2,3-Dihydrodipicolinate + 2 H2O + H+  (cytosol)
   Genes: dapA

29. Dihydrodipicolinate reductase (NADPH), EC 1.3.1.26
   2,3-Dihydrodipicolinate + H+ + NADPH → NADP+ + 2,3,4,5-Tetrahydrodipicolinate  (cytosol)
   Genes: dapB

30. LL-diaminopimelate aminotransferase, EC 2.6.1.83
   LL-2,6-Diaminoheptanedioate + 2-Oxoglutarate ⇌ L-Glutamate + H2O + H+ + 2,3,4,5-Tetrahydrodipicolinate  (cytosol)
   Genes: dapL

31. Glutamate 5-kinase, EC 2.7.2.11
   ATP + L-Glutamate → ADP + L-Glutamate 5-phosphate  (cytosol)
   Genes: proB

32. Glutamate-5-semialdehyde dehydrogenase, EC 1.2.1.41
   L-Glutamate 5-phosphate + H+ + NADPH → L-Glutamate 5-semialdehyde + NADP+ + Phosphate  (cytosol)
   Genes: proA

33. L-glutamate 5-semialdehyde dehydratase (spontaneous)
   L-Glutamate 5-semialdehyde → 1-Pyrroline-5-carboxylate + H2O + H+  (cytosol)
   Genes: none (spontaneous)

34. 1-pyrroline-5-carboxylate dehydrogenase, EC 1.5.1.12, 1.2.1.88
   1-Pyrroline-5-carboxylate + 2 H2O + NAD+ → L-Glutamate + H+ + NADH  (cytosol)
   Genes: putA

35. Glutamate dehydrogenase (NADP), EC 1.4.1.13, 1.4.1.3, 1.4.1.4
   L-Glutamate + H2O + NADP+ ⇌ 2-Oxoglutarate + H+ + NADPH + Ammonium  (cytosol)
   Genes: gdhA

36. Glutamate synthase  NADH2, EC 1.4.1.14
   2-Oxoglutarate + L-Glutamine + H+ + NADH → 2 L-Glutamate + NAD+  (cytosol)
   Genes: Gmet_1752 and Gmet_1753 and Gmet_1754 and Gmet_1755 and Gmet_1756

37. Leucine transaminase, EC 2.6.1.42, 2.6.1.6, 2.6.1.67
   2-Oxoglutarate + L-Leucine ⇌ 4-Methyl-2-oxopentanoate + L-Glutamate  (cytosol)
   Genes: ilvE

38. Histidinol-phosphate transaminase, EC 2.6.1.9
   L-Glutamate + 3-(Imidazol-4-yl)-2-oxopropyl phosphate → 2-Oxoglutarate + L-Histidinol phosphate  (cytosol)
   Genes: hisC

39. Glutamate synthase (Ferredoxin)
   2-Oxoglutarate + Ferredoxin (reduced form 4:2) + L-Glutamine + 2 H+ → Ferredoxin (oxidized form 4:2) + 2 L-Glutamate  (cytosol)
   Genes: gltS

40. Phenylalanine transaminase, EC 2.6.1.57, 2.6.1.5, 2.6.1.9, 2.6.1.1
   2-Oxoglutarate + L-Phenylalanine ⇌ L-Glutamate + Phenylpyruvate  (cytosol)
   Genes: Gmet_3325 or Gmet_3433 or Gmet_0732

41. Phosphoserine transaminase, EC 2.6.1.52
   3-Phosphohydroxypyruvate + L-Glutamate → 2-Oxoglutarate + O-Phospho-L-serine  (cytosol)
   Genes: Gmet_3173

42. Homocitrate synthase
   Acetyl-CoA + 2-Oxoglutarate + H2O → CoA + H+ + 2 Hydroxybutane 1 2 4 tricarboxylate  (cytosol)
   Genes: nifV

43. Valine transaminase, EC 2.6.1.42, 2.6.1.6
   2-Oxoglutarate + L-Valine ⇌ 3-Methyl-2-oxobutanoate + L-Glutamate  (cytosol)
   Genes: ilvE

44. 2-isopropylmalate synthase, EC 2.3.3.13
   3-Methyl-2-oxobutanoate + Acetyl-CoA + H2O → 3-Carboxy-3-hydroxy-4-methylpentanoate + CoA + H+  (cytosol)
   Genes: leuA

45. 2-isopropylmalate hydratase, EC 4.2.1.33
   2-Isopropylmaleate + H2O ⇌ 3-Carboxy-3-hydroxy-4-methylpentanoate  (cytosol)
   Genes: leuC and leuD

46. Tryptophan transaminase, EC 2.6.1.27
   2-Oxoglutarate + L-Tryptophan ⇌ L-Glutamate + Indolepyruvate  (cytosol)
   Genes: Gmet_3325 or Gmet_3433 or Gmet_0732

47. Tyrosine transaminase, EC 2.6.1.57, 2.6.1.5, 2.6.1.9, 2.6.1.1
   2-Oxoglutarate + L-Tyrosine ⇌ 3-(4-Hydroxyphenyl)pyruvate + L-Glutamate  (cytosol)
   Genes: Gmet_3325 or Gmet_3433 or Gmet_0732

48. Phosphoserine phosphatase (L-serine), EC 3.1.3.3
   H2O + O-Phospho-L-serine → Phosphate + L-Serine  (cytosol)
   Genes: Gmet_1630

49. Glycine hydroxymethyltransferase, reversible, EC 2.1.2.1
   L-Serine + 5,6,7,8-Tetrahydrofolate ⇌ Glycine + H2O + 5,10-Methylenetetrahydrofolate  (cytosol)
   Genes: glyA

50. Glycyl-tRNA synthetase, EC 6.1.1.14
   ATP + Glycine + TRNA(Gly) → AMP + Glycyl-tRNA(Gly) + Diphosphate  (cytosol)
   Genes: glyS and glyQ

51. Threonine aldolase, EC 4.1.2.5, 4.1.2.48
   L-Threonine ⇌ Acetaldehyde + Glycine  (cytosol)
   Genes: ltaE

52. Aldehyde dehydrogenase (acetaldehyde, NAD), EC 1.2.1.3, 1.2.1.5
   Acetaldehyde + H2O + NAD+ → Acetate + 2 H+ + NADH  (cytosol)
   Genes: Gmet_0789

53. O acetylhomoserine  thiol  lyase, EC 2.5.1.49
   O Acetyl L homoserine + Hydrogen sulfide ⇌ Acetate + H+ + L-Homocysteine  (cytosol)
   Genes: metY-3 or metY-1 or metY-2

54. Adenosylhomocysteinase, EC 3.3.1.1
   S-Adenosyl-L-homocysteine + H2O ⇌ Adenosine + L-Homocysteine  (cytosol)
   Genes: ahcY

55. Methionine synthase, EC 2.1.1.13
   5-Methyltetrahydrofolate + L-Homocysteine → H+ + L-Methionine + 5,6,7,8-Tetrahydrofolate  (cytosol)
   Genes: metH

56. Methionine adenosyltransferase, EC 2.5.1.6
   ATP + H2O + L-Methionine → S-Adenosyl-L-methionine + Phosphate + Diphosphate  (cytosol)
   Genes: metK-1 or metK-2

57. Methionyl-tRNA synthetase, EC 6.1.1.10
   ATP + L-Methionine + TRNA(Met) → AMP + L-Methionyl-tRNA (Met) + Diphosphate  (cytosol)
   Genes: metG

58. Glycine cleavage complex, EC 2.1.2.10
   S Aminomethyldihydrolipoylprotein + 5,6,7,8-Tetrahydrofolate → Dihydrolipolprotein + 5,10-Methylenetetrahydrofolate + Ammonium  (cytosol)
   Genes: gcvT

59. Glycine-cleavage complex, EC 1.8.1.4
   Dihydrolipolprotein + NAD+ → H+ + Lipoylprotein + NADH  (cytosol)
   Genes: lpdA-2 or lpdA-1

60. Serine O-acetyltransferase, EC 2.3.1.30
   Acetyl-CoA + L-Serine ⇌ O-Acetyl-L-serine + CoA  (cytosol)
   Genes: cysE

61. Cysteine synthase, EC 2.5.1.47, 2.5.1.65
   O-Acetyl-L-serine + Hydrogen sulfide → Acetate + L-Cysteine + H+  (cytosol)
   Genes: cysM or cysK-2 or cysK-1

62. Cysteinyl-tRNA synthetase, EC 6.1.1.16, 6.1.1.15
   ATP + L-Cysteine + TRNA(Cys) → AMP + L-Cysteinyl-tRNA(Cys) + Diphosphate  (cytosol)
   Genes: cysS

63. L-serine deaminase, EC 4.3.1.15, 4.3.1.19, 4.3.1.17
   L-Serine → Ammonium + Pyruvate  (cytosol)
   Genes: tdcB

64. Seryl-tRNA synthetase, EC 6.1.1.11
   ATP + L-Serine + TRNA(Ser) → AMP + Diphosphate + L-Seryl-tRNA(Ser)  (cytosol)
   Genes: serS

65. Tryptophan synthase (indoleglycerol phosphate), EC 4.2.1.20
   C'-(3-Indolyl)-glycerol 3-phosphate + L-Serine → Glyceraldehyde 3-phosphate + H2O + L-Tryptophan  (cytosol)
   Genes: (trpA and trpB2) or (trpA and trpB1)

66. Tryptophanyl-tRNA synthetase, EC 6.1.1.2
   ATP + TRNA(Trp) + L-Tryptophan → AMP + Diphosphate + L-Tryptophanyl-tRNA(Trp)  (cytosol)
   Genes: trpS

67. Phosphoserine:homoserine phosphotransferase
   L-Homoserine + O-Phospho-L-serine → O-Phospho-L-homoserine + L-Serine  (cytosol)
   Genes: Gmet_1630

68. Threonine synthase, EC 4.2.3.1
   H2O + O-Phospho-L-homoserine → Phosphate + L-Threonine  (cytosol)
   Genes: thrC

69. Threonyl-tRNA synthetase, EC 6.1.1.3
   ATP + L-Threonine + TRNA(Thr) → AMP + Diphosphate + L-Threonyl-tRNA(Thr)  (cytosol)
   Genes: thrS

70. Threonine phosphotransferase
   O-Phospho-L-serine + L-Threonine → L-Serine + L-Threonine O-3-phosphate  (cytosol)
   Genes: Gmet_1630

71. L-threonine deaminase, EC 4.3.1.19
   L-Threonine → 2-Oxobutanoate + Ammonium  (cytosol)
   Genes: tdcB

72. Histidinol-phosphatase, EC 3.1.3.15
   H2O + L-Histidinol phosphate → L-Histidinol + Phosphate  (cytosol)
   Genes: hisN

73. Histidinol dehydrogenase, EC 1.1.1.23
   H2O + L-Histidinol + 2 NAD+ → 3 H+ + L-Histidine + 2 NADH  (cytosol)
   Genes: hisD

74. Histidyl-tRNA synthetase, EC 6.1.1.21
   ATP + L-Histidine + TRNA(His) → AMP + L-Histidyl-tRNA(His) + Diphosphate  (cytosol)
   Genes: hisZ or hisS

75. Pyrroline-5-carboxylate reductase, EC 1.5.1.2
   1-Pyrroline-5-carboxylate + 2 H+ + NADPH → NADP+ + L-Proline  (cytosol)
   Genes: proC

76. Proline oxidase (L-proline, NADP), EC 1.5.1.2
   NADP+ + L-Proline → 1-Pyrroline-5-carboxylate + 2 H+ + NADPH  (cytosol)
   Genes: putA

77. Prolyl-tRNA synthetase, EC 6.1.1.15
   ATP + L-Proline + TRNA(Pro) → AMP + Diphosphate + L-Prolyl-tRNA(Pro)  (cytosol)
   Genes: proS

78. PUTA3, EC 1.5.1.12, 1.2.1.88
   L-Glutamate 5-semialdehyde + H2O + NAD+ → L-Glutamate + 2 H+ + NADH  (cytosol)
   Genes: putA

79. Anthranilate synthase, EC 4.1.3.27
   Chorismate + L-Glutamine → Anthranilate + L-Glutamate + H+ + Pyruvate  (cytosol)
   Genes: trpE and trpG

80. Anthranilate phosphoribosyltransferase, EC 2.4.2.18
   Anthranilate + 5-Phospho-alpha-D-ribose 1-diphosphate → Diphosphate + N-(5-Phospho-D-ribosyl)anthranilate  (cytosol)
   Genes: trpD

81. Phosphoribosylanthranilate isomerase (irreversible), EC 5.3.1.24
   N-(5-Phospho-D-ribosyl)anthranilate ⇌ 1-(2-Carboxyphenylamino)-1-deoxy-D-ribulose 5-phosphate  (cytosol)
   Genes: trpF

82. Indole-3-glycerol-phosphate synthase, EC 4.1.1.48
   1-(2-Carboxyphenylamino)-1-deoxy-D-ribulose 5-phosphate + H+ → C'-(3-Indolyl)-glycerol 3-phosphate + CO2 + H2O  (cytosol)
   Genes: trpC

83. Asparagine synthase (glutamine-hydrolysing), EC 6.3.5.4
   L-Aspartate + ATP + L-Glutamine + H2O → AMP + L-Asparagine + L-Glutamate + H+ + Diphosphate  (cytosol)
   Genes: asnB-2 or asnB-1

84. Asparaginyl-tRNA synthetase, EC 6.1.1.22
   L-Asparagine + ATP + TRNA Asn → AMP + L-Asparaginyl-tRNA(Asn) + Diphosphate  (cytosol)
   Genes: asnS

85. Glutaminyl-tRNA synthetase, EC 6.1.1.18
   ATP + L-Glutamine + TRNA(Gln) → AMP + L-Glutaminyl-tRNA(Gln) + Diphosphate  (cytosol)
   Genes: glnS or (gatB and gatA and gatC)

86. Imidazole-glycerol-3-phosphate synthase, EC 4.1.3.-, 2.4.2.-
   L-Glutamine + 5-[(5-phospho-1-deoxyribulos-1-ylamino)methylideneamino]-1-(5-phosphoribosyl)imidazole-4-carboxamide → 5-Amino-1-(5-Phospho-D-ribosyl)imidazole-4-carboxamide + D-erythro-1-(Imidazol-4-yl)glycerol 3-phosphate + L-Glutamate + H+  (cytosol)
   Genes: hisH and hisF

87. Imidazoleglycerol-phosphate dehydratase, EC 4.2.1.19
   D-erythro-1-(Imidazol-4-yl)glycerol 3-phosphate → H2O + 3-(Imidazol-4-yl)-2-oxopropyl phosphate  (cytosol)
   Genes: hisB

88. Alanine racemase, EC 5.1.1.1
   L-Alanine ⇌ D-Alanine  (cytosol)
   Genes: alr

89. Alanyl-tRNA synthetase, EC 6.1.1.7
   L-Alanine + ATP + TRNA(Ala) → L-Alanyl-tRNA(Ala) + AMP + Diphosphate  (cytosol)
   Genes: alaS

90. Aspartate 1-decarboxylase, EC 4.1.1.15, 4.1.1.11
   L-Aspartate + H+ → Beta-Alanine + CO2  (cytosol)
   Genes: Gmet_1644

91. Aspartate kinase, EC 2.7.2.4
   L-Aspartate + ATP ⇌ 4-Phospho-L-aspartate + ADP  (cytosol)
   Genes: Gmet_1880

92. Aspartate-semialdehyde dehydrogenase, EC 1.2.1.11
   L-Aspartate 4-semialdehyde + NADP+ + Phosphate ⇌ 4-Phospho-L-aspartate + H+ + NADPH  (cytosol)
   Genes: asd-2 or asd-1

93. L-aspartate oxidase, EC 1.4.1.21
   L-Aspartate + NAD+ → 2 H+ + Iminoaspartate + NADH  (cytosol)
   Genes: nadB

94. L-aspartase, EC 4.3.1.1
   L-Aspartate → Fumarate + Ammonium  (cytosol)
   Genes: aspA

95. Aspartyl-tRNA synthetase, EC 6.1.1.12, 6.1.1.23
   L-Aspartate + ATP + TRNA(Asp) → AMP + L-Aspartyl-tRNA(Asp) + Diphosphate  (cytosol)
   Genes: aspS

96. 3',5'-bisphosphate nucleotidase, EC 3.1.3.7, 3.1.3.97
   H2O + Adenosine 3',5'-bisphosphate → AMP + Phosphate  (cytosol)
   Genes: surE

97. Cystathionine b-lyase, EC 4.4.1.8
   L-Cystathionine + H2O → L-Homocysteine + Ammonium + Pyruvate  (cytosol)
   Genes: metC-1 or metC-2

98. Diaminopimelate epimerase, EC 5.1.1.7
   LL-2,6-Diaminoheptanedioate ⇌ Meso-2,6-Diaminoheptanedioate  (cytosol)
   Genes: dapF

99. Diaminopimelate decarboxylase, EC 4.1.1.20
   Meso-2,6-Diaminoheptanedioate + H+ → CO2 + L-Lysine  (cytosol)
   Genes: lysA

100. Lysyl-tRNA synthetase, EC 6.1.1.6
   ATP + L-Lysine + TRNA(Lys) → AMP + L-Lysine-tRNA (Lys) + Diphosphate  (cytosol)
   Genes: lysS

101. 3-deoxy-D-arabino-heptulosonate 7-phosphate synthetase, EC 2.5.1.54
   D-Erythrose 4-phosphate + H2O + Phosphoenolpyruvate → 2-Dehydro-3-deoxy-D-arabino-heptonate 7-phosphate + Phosphate  (cytosol)
   Genes: aroG-1 or aroG-2 or aroF

102. 3-dehydroquinate synthase, EC 4.2.3.4
   2-Dehydro-3-deoxy-D-arabino-heptonate 7-phosphate → 3-Dehydroquinate + Phosphate  (cytosol)
   Genes: aroB

103. 3-dehydroquinate dehydratase, irreversible, EC 4.2.1.10
   3-Dehydroquinate ⇌ 3-Dehydroshikimate + H2O  (cytosol)
   Genes: aroQ

104. Shikimate dehydrogenase, EC 1.1.1.25, 1.1.1.282
   3-Dehydroshikimate + H+ + NADPH ⇌ NADP+ + Shikimate  (cytosol)
   Genes: aroE

105. Shikimate kinase, EC 2.7.1.71
   ATP + Shikimate → ADP + H+ + Shikimate 5-phosphate  (cytosol)
   Genes: aroK

106. 3-phosphoshikimate 1-carboxyvinyltransferase, EC 2.5.1.19
   Phosphoenolpyruvate + Shikimate 5-phosphate ⇌ 5-O-(1-Carboxyvinyl)-3-phosphoshikimate + Phosphate  (cytosol)
   Genes: aroA

107. Chorismate synthase, EC 4.2.3.5
   5-O-(1-Carboxyvinyl)-3-phosphoshikimate → Chorismate + Phosphate  (cytosol)
   Genes: aroC

108. Chorismate mutase, EC 5.4.99.5
   Chorismate → Prephenate  (cytosol)
   Genes: pheA or Gmet_1955

109. Prephenate dehydrogenase, EC 1.3.1.12
   NAD+ + Prephenate → 3-(4-Hydroxyphenyl)pyruvate + CO2 + NADH  (cytosol)
   Genes: tyrA

110. Prephenate dehydratase, EC 4.2.1.91, 4.2.1.51
   H+ + Prephenate → CO2 + H2O + Phenylpyruvate  (cytosol)
   Genes: pheA or Gmet_1955

111. Dihydroxy-acid dehydratase (2,3-dihydroxy-3-methylbutanoate), EC 4.2.1.9
   (R)-2,3-Dihydroxy-3-methylbutanoate → 3-Methyl-2-oxobutanoate + H2O  (cytosol)
   Genes: ilvD

112. 3-isopropylmalate dehydrogenase, EC 1.1.1.85
   3-Carboxy-2-hydroxy-4-methylpentanoate + NAD+ → 3-Carboxy-4-methyl-2-oxopentanoate + H+ + NADH  (cytosol)
   Genes: leuB

113. 2-Oxo-4-methyl-3-carboxypentanoate decarboxylation, EC 1.1.1.85
   3-Carboxy-4-methyl-2-oxopentanoate + H+ → 4-Methyl-2-oxopentanoate + CO2  (cytosol)
   Genes: none (spontaneous)

114. 3-isopropylmalate dehydratase, EC 4.2.1.33
   3-Carboxy-2-hydroxy-4-methylpentanoate ⇌ 2-Isopropylmaleate + H2O  (cytosol)
   Genes: leuC and leuD

115. Leucyl-tRNA synthetase, EC 6.1.1.4
   ATP + L-Leucine + TRNA(Leu) → AMP + L-Leucyl-tRNA(Leu) + Diphosphate  (cytosol)
   Genes: leuS

116. L-methionine-S-oxide reductase, EC 1.8.4.14, 1.8.4.13
   L-Methionine Sulfoxide + Reduced thioredoxin → H2O + L-Methionine + Oxidized thioredoxin  (cytosol)
   Genes: msrA or Gmet_0222

117. L-methionine-R-sulfoxide reductase, EC 1.8.4.14
   L-methionine-R-sulfoxide + Reduced thioredoxin → H2O + L-Methionine + Oxidized thioredoxin  (cytosol)
   Genes: Gmet_0222

118. Methylmalonyl-CoA epimerase, EC 5.1.99.1
   (R)-Methylmalonyl-CoA ⇌ (S)-Methylmalonyl-CoA  (cytosol)
   Genes: mceE

119. 3-hydroxy-1-pyrroline-5-carboxylate dehydrogenase, EC 1.5.1.12
   L 1 Pyrroline 3 hydroxy 5 carboxylate + 2 H2O + NAD+ → 4-Hydroxy-L-glutamate + 2 H+ + NADH  (cytosol)
   Genes: putA

120. Homoserine dehydrogenase (NADPH), EC 1.1.1.3
   L-Homoserine + NADP+ ⇌ L-Aspartate 4-semialdehyde + H+ + NADPH  (cytosol)
   Genes: hom

121. Carboxyspermidine dehydrogenase, EC 1.5.1.43
   L-Aspartate 4-semialdehyde + H+ + NADPH + Putrescine → Carboxyspermidine + H2O + NADP+  (cytosol)
   Genes: Gmet_0902

122. Carboxynorspermidine decarboxylase, EC 4.1.1.96
   Carboxyspermidine + H+ → CO2 + Spermidine  (cytosol)
   Genes: nspC

123. Homoserine O trans acetylase, EC 2.3.1.31
   Acetyl-CoA + L-Homoserine ⇌ O Acetyl L homoserine + CoA  (cytosol)
   Genes: metX

124. Phenylacetate-CoA ligase, EC 6.2.1.30
   ATP + CoA + Phenylacetic acid → AMP + Phenylacetyl-CoA + Diphosphate  (cytosol)
   Genes: paaK-1 or paaK-2 or paaK-3

125. Phenylacetate-CoA ligase (hydroxyphenylacetate), EC 6.2.1.-
   4-Hydroxyphenylacetate + ATP + CoA → AMP + 4 Hydroxyphenylacetyl CoA C29H42N7O18P3S + Diphosphate  (cytosol)
   Genes: paaK-1 or paaK-2 or paaK-3

126. Phenylacetate-CoA ligase (indoleacetate)
   ATP + CoA + Indole 3 acetate → AMP + S-2-(indol-3-yl)acetyl-CoA + Diphosphate  (cytosol)
   Genes: paaK-1 or paaK-2 or paaK-3

127. Phenylalanyl-tRNA synthetase, EC 6.1.1.20
   ATP + L-Phenylalanine + TRNA(Phe) → AMP + L-Phenylalanyl-tRNA(Phe) + Diphosphate  (cytosol)
   Genes: pheS and pheT

128. Phosphoglycerate dehydrogenase, EC 1.1.1.95
   3-Phospho-D-glycerate + NAD+ → 3-Phosphohydroxypyruvate + H+ + NADH  (cytosol)
   Genes: serA

129. Isoleucyl-tRNA synthetase, EC 6.1.1.5
   ATP + L-Isoleucine + TRNA(Ile) → AMP + L-Isoleucyl-tRNA(Ile) + Diphosphate  (cytosol)
   Genes: ileS

130. Sulfate adenyltransferase, EC 2.7.7.4
   ATP + GTP + H2O + Sulfate → Adenosine 5'-phosphosulfate + GDP + Phosphate + Diphosphate  (cytosol)
   Genes: cysD and cysN

131. Phosphoribosylpyrophosphate synthetase, EC 2.7.6.1
   ATP + Alpha-D-Ribose 5-phosphate ⇌ AMP + H+ + 5-Phospho-alpha-D-ribose 1-diphosphate  (cytosol)
   Genes: prsA

132. ATP phosphoribosyltransferase, EC 2.4.2.17
   ATP + 5-Phospho-alpha-D-ribose 1-diphosphate → Diphosphate + 1-(5-Phosphoribosyl)-ATP  (cytosol)
   Genes: hisGS or hisGL

133. Phosphoribosyl-ATP pyrophosphatase, EC 3.6.1.31
   H2O + 1-(5-Phosphoribosyl)-ATP → H+ + Diphosphate + 1-(5-Phosphoribosyl)-AMP  (cytosol)
   Genes: hisI or hisE

134. Phosphoribosyl-AMP cyclohydrolase, EC 3.5.4.19
   H2O + 1-(5-Phosphoribosyl)-AMP → 1-(5-Phosphoribosyl)-5-[(5-phosphoribosylamino)methylideneamino]imidazole-4-carboxamide  (cytosol)
   Genes: hisI

135. 1-(5-phosphoribosyl)-5-[(5-phosphoribosylamino)methylideneamino)imidazole-4-carboxamide isomerase, EC 5.3.1.16
   1-(5-Phosphoribosyl)-5-[(5-phosphoribosylamino)methylideneamino]imidazole-4-carboxamide ⇌ 5-[(5-phospho-1-deoxyribulos-1-ylamino)methylideneamino]-1-(5-phosphoribosyl)imidazole-4-carboxamide  (cytosol)
   Genes: hisA

136. Selenocysteine synthase, EC 2.9.1.1
   Selenophosphate + L-Seryl-tRNA(Sec) → H+ + Phosphate + L-Selenocysteinyl-tRNA(Sec)  (cytosol)
   Genes: selA

137. Spermidine synthase, EC 2.5.1.16
   S-Adenosylmethioninamine + Putrescine → 5-Methylthioadenosine + H+ + Spermidine  (cytosol)
   Genes: Gmet_0583

138. L-allo-Threonine Aldolase
   L-Allo-threonine → Acetaldehyde + Glycine  (cytosol)
   Genes: ltaA

139. Valyl-tRNA synthetase, EC 6.1.1.9
   ATP + TRNA(Val) + L-Valine → AMP + Diphosphate + L-Valyl-tRNA(Val)  (cytosol)
   Genes: valS

140. Tyrosyl-tRNA synthetase, EC 6.1.1.1
   ATP + TRNA(Tyr) + L-Tyrosine → AMP + Diphosphate + L-Tyrosyl-tRNA(Tyr)  (cytosol)
   Genes: tyrS

Subsystem: Amino Acid Metabolism